Type: protein
Organism: Homo sapiens

Curated causal relations that act on it:
- Ub:E2 (complex: E2 conjugating enzyme, Ubiquitin) up-regulates the activity of [this protein] by ubiquitination.
  Evidence (PMID 34199813; Homo sapiens): The ubiquitination process is mediated sequentially by three classes of enzymes consisting of a Ub-activating enzyme E1, a Ub-conjugating enzyme E2, and a Ub ligase E3. Ub is first activated by E1 in an adenosine 5′-triphosphate (ATP)-dependent manner t

Regulated entity: TRIM75
Identifier: A6NK02
Protein name: Tripartite motif-containing protein 75